Left side:
- a beta-D-Gal-(1->4)-beta-D-Glc-(1<->1)-Cer(d18:1(4E)) [β-D-galactosyl-(1→4)-β-D-glucosyl-(1↔1)-N-acylsphingosine]: CHEBI:17950; formula C31H56NO13R, charge 0; SMILES *C(=O)N[C@@H](CO[C@@H]1O[C@H](CO)[C@@H](O[C@@H]2O[C@H](CO)[C@H](O)[C@H](O)[C@H]2O)[C@H](O)[C@H]1O)[C@H](O)/C=C/CCCCCCCCCCCCC
- H2O [water]: CHEBI:15377; formula H2O, charge 0; SMILES O
Right side:
- lactose: CHEBI:17716; formula C12H22O11, charge 0; SMILES OC[C@H]1O[C@@H](O[C@H]2[C@H](O)[C@@H](O)C(O)O[C@@H]2CO)[C@H](O)[C@@H](O)[C@H]1O
- an N-acylsphing-4-enine [N-acylsphingosine]: CHEBI:52639; formula C19H36NO3R, charge 0; SMILES [1*]C(=O)N[C@@H](CO)[C@H](O)/C=C/CCCCCCCCCCCCC
Reaction SMILES (left to right): *C(=O)N[C@@H](CO[C@@H]1O[C@H](CO)[C@@H](O[C@@H]2O[C@H](CO)[C@H](O)[C@H](O)[C@H]2O)[C@H](O)[C@H]1O)[C@H](O)/C=C/CCCCCCCCCCCCC.[H]O[H]>>OC[C@H]1O[C@@H](O[C@H]2[C@H](O)[C@@H](O)C(O)O[C@@H]2CO)[C@H](O)[C@@H](O)[C@H]1O.[1*]C(=O)N[C@@H](CO)[C@H](O)/C=C/CCCCCCCCCCCCC
Status: preliminary, chemically balanced.

These participants make up RHEA:86923: a beta-D-Gal-(1->4)-beta-D-Glc-(1<->1)-Cer(d18:1(4E)) + H2O = lactose + an N-acylsphing-4-enine
Comment: Inferred based on the activity described in RHEA:65552
Specific form of: a beta-D-galactosyl-(1->4)-beta-D-glucosyl-(1<->1)-ceramide + H2O = lactose + an N-acyl-sphingoid base (RHEA:65552)
